MiR-181c in regulating high-fat diet-induced lipogenesis
Role of miR-181c in Diet-induced obesity through regulation of lipid synthesis in liver. Kei Akiyoshi, et al. PLoS One. 2021;16(12):e0256973. PMC8654194, F11

This schematic diagram illustrates key steps in the signaling pathway linking a high fat diet with increased lipogenesis. According to this model, high fat triggers lipogenesis by activating IDH1 though SREBF, ACLY, and FASN pathways. Liver-specific miR-181c can directly bind to the 3′-UTR of IDH 1 mRNA and mitigate lipogenesis.
